D2-ENOYL-COA (cpd26839) in ModelSEED biochemistry

formula C25H35N7O17P3RS, charge -4; SMILES *CC=CC(=O)SCCNC(=O)CCNC(=O)[C@H](O)C(C)(C)COP(=O)([O-])OP(=O)([O-])OC[C@H]1O[C@@H](n2cnc3c(N)ncnc32)[C@H](O)[C@@H]1OP(=O)([O-])[O-]

Synonyms: 2,3-dehydroacyl-CoA; RCH=CHCO-CoA; a 2-enoyl-CoA; a delta2-enoyl-CoA; a long-chain 2,3-dehydroacyl-CoA; a long-chain 2-enoyl-CoA; a long-chain delta2-enoyl-CoA; a medium-chain 2,3-dehydroacyl-CoA

MetaCyc D2-ENOYL-COA, Long-Chain-2-Enoyl-CoAs, Medium-Chain-2-Enoyl-CoAs

Formed in:
- NADP + ACYL-COA <=> NADPH + H+ + D2-ENOYL-COA (rxn19043, EC 1.3.1.8)
- ACYL-COA + ETF-Oxidized <=> D2-ENOYL-COA + ETF-Reduced (rxn20050, EC 1.3.99.13)
- ETF-Oxidized + Saturated-Fatty-Acyl-CoA <=> D2-ENOYL-COA + ETF-Reduced (rxn22088, EC 1.3.8.-, 1.3.99.3)
- FAD + ACYL-COA + Saturated-Fatty-Acyl-CoA <=> FADH2 + D2-ENOYL-COA (rxn27676, EC 1.3.99.3)